Pathway figure: Regulatory Roles of Estrogens in Psoriasis
Paper: Regulatory Roles of Estrogens in Psoriasis. Akimasa Adachi, et al. J Clin Med. 2022 Aug;11(16):4890. PMC9409683, F1
Possible Homo sapiens genes, matched automatically to the figure's text: ERG, TF, GPER1

Caption: A scheme of estrogen receptors and the intracellular signaling pathway. In genomic pathway, 17β-estradiol (E2) binds to estrogen receptor α and estrogen receptor β in the cytoplasm. It forms dimer and translocates to the nucleus. Then, they bind to estrogen receptor element (ERE) and activate the transcription of downstream genes (classical genomic pathway). Or, they interact with other transcription factor (TF)s, such as NF-κB, specificity protein 1 (SP1), activator protein-1 (AP-1), and CCAAT/enhancer binding protein β (C/EBPβ), and prevent their binding to the transcription factor regulatory element (TFRE) (non-classical genomic pathway), leading to the regulation of their target gene expression. In non-genomic pathway, E2 binds to G protein-coupled estrogen receptor 1 (GPER1) and it regulates mitogen-activated protein kinase (MAPK), calcium (Ca) release, and cyclic adenosine monophosphate (cAMP). Created with Biorender.com.
